CGAS–STING pathway: more than fighting against viruses and cancer
The cGAS–STING pathway: more than fighting against viruses and cancer. Terigen Bao, et al. Cell Biosci. 2021;11:209. PMC8670263, F4

The cGAS–STING pathway is associated with diabetes through DsbA-L. A Adiponectin promotes the expression of PPAR-regulated genes and improves insulin sensitivity in diabetic mice [, ]. Adiponectin activated the AMPK pathway increases fat oxidation and glucose transporter localization to the membrane [, ]. AMPK activation inhibits PPAR expression and TNF-α and IL-6 emission in adipose tissue []. In addition to directly promoting adiponectin multimerization, DsbA-L also facilitates energy homeostasis in mice, promoting energy expenditure and reducing obesity, and this regulation is independent of adiponectin. B Emerging evidence indicates that DsbA-L directly participates in the maintenance of normal mitochondrial homeostasis and inhibits the cGAS–STING pathway []. Obesity can promote mitochondrial damage and leak mtDNA by inhibiting DsbA-L. The leaked mtDNA, in turn, activates the cGAS–STING pathway, which in turn causes IR and metabolic syndrome. Conversely, increased DsbA-L inhibits mtDNA leakage, which in turn inhibits the cGAS–STING pathway. In the same metabolic syndrome as diabetes, we believe that this is likely to be the case as well, but experiments are still needed to confirm this. In addition, whether DsbA-L inhibits the cGAS–STING pathway exclusively by suppressing mtDNA leakage still needs to be further explored. DsbA-L disulfide bond A oxidoreductase-like protein, IR insulin resistance, MetS metabolic syndrome, mtDNA mitochondrial DNA, PPARs peroxisome proliferator-activated receptors. The solid lines and dash lines indicate the direct and indirect action, respectively

Text mining of the figure suggests these Homo sapiens genes: PRKAA1, PRKAA2, PRKAB1, PRKAB2, PRKAG1, PRKAG2, PRKAG3, TNF, IL6, SLC2A4, ETV3
